Pathway figure: Unravelling the molecular mechanism underlying drought stress response in chickpea via integrated multi-omics analysis
Paper: Unravelling the molecular mechanism underlying drought stress response in chickpea via integrated multi-omics analysis. Vikram Singh, et al. Front Plant Sci. 2023;14:1156606. PMC10242046, F7

Caption: Glycolysis/gluconeogenesis pathway showing co-expressed genes, proteins and metabolites in drought-tolerant (DT) and drought-sensitive (DS) chickpea genotypes under control (C) and drought (D) conditions. Co-expressed genes, proteins and metabolites are shown by orange, green and blue colored boxes, respectively. Up- (*) and down-regulated (**) genes, proteins and metabolites are marked.
